Type: synthetic organic

Targets:
1. EP2 receptor [Ptger2] (agonist, full agonist; pKi 6.6; mouse; PMID 9313928)
2. EP2 receptor [PTGER2] (agonist, full agonist; pKi 6.0; human; PMID 10462542)

Ligand: AH13205